avermectin
Drosophila simulans, Comparative Toxicogenomics Database, MeSH C019264

Interactions in context:
- avermectin inhibits the reaction [1-(4-ethynylphenyl)-4-propyl-2,6,7-trioxabicyclo(2.2.2)octane binds to RDL protein] (PMID 7885191)
